Reaction: trans-Hexadec-2-enoyl-[acp] (MNXM728711) + H2O (WATER) = (3R)-3-Hydroxypalmitoyl-[acyl-carrier protein] (MNXM733097)
Not balanced or not checked.
Compounds:
- trans-Hexadec-2-enoyl-[acp] (MNXM728711; chebi:10729), C16H29OS*, charge 0, SMILES [*]SC(=O)/C=C/CCCCCCCCCCCCC
- H2O (WATER; mnx:WATER), H2O, charge 0, SMILES [H]O[H]
- (3R)-3-Hydroxypalmitoyl-[acyl-carrier protein] (MNXM733097; keggC:C04633), C16H31O2S*, charge 0, SMILES [*]SC(=O)C[C@H](O)CCCCCCCCCCCCC

The same reaction in each source database:
- KEGG: (3R)-3-Hydroxypalmitoyl-[acyl-carrier protein] <=> trans-Hexadec-2-enoyl-[acp] + H2O
- ModelSEED: 2 H+ + R-3-hydroxypalmitoyl-acyl-carrierprotein- = H2O + (2E)-Hexadecenoyl-[acp]

Names: (3R)-3-hydroxypalmitoyl-[acyl-carrier-protein] hydro-lyase; (3R)-3-Hydroxypalmitoyl-[acyl-carrier-protein] hydro-lyase; 3-hydroxyacyl-[acyl-carrier-protein] dehydratase (n-C16:0); 3hydroxyacyl-acp dehydratase (c16:0); R04544; fatty-acid synthase; R_R04544_p; fatty-acid synthase system; fatty-acyl-CoA synthase system; 3-hydroxyacyl-[acyl-carrier-protein] dehydratase
EC numbers: 2.3.1.-; 2.3.1.85 (fatty-acid synthase system); 2.3.1.86 (fatty-acyl-CoA synthase system); 4.2.1.59 (3-hydroxyacyl-[acyl-carrier-protein] dehydratase); 4.2.1.61 (Transferred entry: 4.2.1.59)
Source identifiers: KEGG R04544, ModelSEED rxn05332, ModelSEED rxn31327
MetaNetX MNXR152628
